Possible Homo sapiens genes, matched automatically to the figure's text: SLC2A1, SLC2A4

Caption: Cardiometabolism of glucose. GLUT 1/4: Glucose Transporter; HBP: Hexosamine biosynthetic pathway; UDP-GlcNAc: uridine diphosphate-N-acetylglucosamine; PPP: Pentose phosphate pathway.
Paper: Cardiometabolism as an Interlocking Puzzle between the Healthy and Diseased Heart: New Frontiers in Therapeutic Applications. Teresa Pasqua, et al. J Clin Med. 2021 Feb;10(4):721. PMC7918460, Figure 2
Pathway figure: Cardiometabolism of glucose
